Automatic matches of the figure's words to Homo sapiens gene names (unchecked): ADH5, ADH1B, ADH1A, ADH1C, ADHFE1, ADH4, ADH6, ADH7

Caption: Farnesol originates from three sources: (i) synthesis of FPP via the mevalonate pathway, followed by action by FPP phosphatase, (ii) degradation of prenylated proteins (although this has not been proved experimentally), or (iii) external sources, such as dietary or pharmaceutical. The broken arrow indicates the feedback role that farnesol has in controlling HMG-CoA reductase levels. Farnesol can be metabolized to farnesyl phosphate and then to FPP, to hydroxyfarnesol, farnesal or to the farnesyl glucuronide. F, farnesol; FP, farnesyl phosphate; P-450, unknown CYP; ADH, alcohol dehydrogenase.
Paper: Farnesol is glucuronidated in human liver, kidney and intestine in vitro, and is a novel substrate for UGT2B7 and UGT1A1. Adam G. Staines, et al. Biochem J. 2004 Dec 15;384(Pt 3):637-645. PMC1134150, S1
Pathway figure: Farnesol is glucuronidated in human liver, kidney and intestine in vitro, and is a novel substrate for UGT2B7 and UGT1A1
